Glycerol degradation via glycerol kinase pathway in Ligilactobacillus salivarius (strain UCC118) (Lactobacillus salivarius)

Class: Polyol metabolism

Sub-pathway: sn-glycerol 3-phosphate from glycerol
Step 1 of 1: Glycerol kinase, gene glpK (LSL_0110), UniProt Q1WVJ0, EC 2.7.1.30
  glycerol + ATP = sn-glycerol 3-phosphate + ADP + H(+) [RHEA:21644]
  Regulation: Activated by phosphorylation and inhibited by fructose 1,6-bisphosphate (FBP).
  Function: Key enzyme in the regulation of glycerol uptake and metabolism. Catalyzes the phosphorylation of glycerol to yield sn-glycerol 3-phosphate.
  Evidence for the pathway: by sequence model
